A lipid-related gene of Homo sapiens (LIPID MAPS Proteome Database).

EC Number: 6.2.1.4
Summary: This gene encodes the alpha subunit of the heterodimeric enzyme succinate coenzyme A ligase. This enzyme is targeted to the mitochondria and catalyzes the conversion of succinyl CoA and ADP or GDP to succinate and ATP or GTP. Mutations in this gene are the cause of the metabolic disorder fatal infantile lactic acidosis and mitochondrial DNA depletion. [provided by RefSeq, Feb 2010]
Catalytic Activity: ATP + succinate + CoA = ADP + phosphate + succinyl-CoA.
Catalytic Activity: GTP + succinate + CoA = GDP + phosphate + succinyl-CoA.
Disease: Mitochondrial DNA depletion syndrome 9 (MTDPS9) [MIM
Function: Catalyzes the ATP- or GTP-dependent ligation of succinate and CoA to form succinyl-CoA. The nature of the beta subunit determines the nucleotide specificity (By similarity).
Pathway: Carbohydrate metabolism; tricarboxylic acid cycle.
Similarity: Belongs to the succinate/malate CoA ligase alpha subunit family.
Subcellular Location: Mitochondrion.
Subunit: Heterodimer of an alpha and a beta subunit.
KEGG pathways: Carbon metabolism; Citrate cycle (TCA cycle)
GO function: ATP citrate synthase activity (IEA); cofactor binding (IEA); GDP binding (IEA); GTP binding (IEA); poly(A) RNA binding (IDA); succinate-CoA ligase (ADP-forming) activity (IEA); succinate-CoA ligase (GDP-forming) activity (IEA)
GO process: cellular metabolic process (TAS); small molecule metabolic process (TAS); succinate metabolic process (IEA); succinyl-CoA metabolic process (IEA); tricarboxylic acid cycle (TAS)
GO component: extracellular vesicular exosome (IDA); mitochondrial inner membrane (IEA); mitochondrial matrix (TAS); mitochondrion (TAS); succinate-CoA ligase complex (GDP-forming) (IEA)
Domains: ATP-citrate lyase/succinyl-CoA ligase; ATP-citrate lyase/succinyl-CoA ligase, active site; CoA-binding; NAD(P)-binding domain; Succinyl-CoA ligase, alpha subunit; Succinyl-CoA synthetase-like

This is SUCLG1, succinate-CoA ligase, alpha subunit (Homo sapiens).